Benzpyrene (cpd04705) in ModelSEED biochemistry

formula C20H12, charge 0, mass 252.0; SMILES c1ccc2c(c1)cc1ccc3cccc4ccc2c1c34; InChIKey FMMWHPNWAFZXNH-UHFFFAOYSA-N

Synonyms: Benzo[a]pyrene

KEGG C07535

Consumed in:
- NADPH + O2 + H+ + Benzpyrene => H2O + NADP + Benzo[a]pyrene-9,10-oxide (rxn04882, EC 1.14.14.1)
- NADPH + O2 + H+ + Benzpyrene => H2O + NADP + Benzo[a]pyrene-7,8-oxide (rxn04883, EC 1.14.14.1)
- NADPH + O2 + H+ + Benzpyrene => H2O + NADP + Benzo[a]pyrene-4,5-oxide (rxn04884, EC 1.14.14.1)
- NADH + O2 + H+ + Benzpyrene => NAD + Benzo[a]pyrene-cis-9,10-dihydrodiol (rxn16021, EC 1.14.12.12)
- NADH + O2 + H+ + Benzpyrene => NAD + Benzo[a]pyrene-cis-7,8-dihydrodiol (rxn16022, EC 1.14.12.-)
- NADH + O2 + H+ + Benzpyrene => NAD + Benzo[a]pyrene-cis-4,5-dihydrodiol (rxn16066, EC 1.14.12.-)
- NADH + O2 + H+ + Benzpyrene => NAD + Benzo[a]pyrene-cis-11,12-dihydrodiol (rxn16071, EC 1.14.12.-)
- O2 + Benzpyrene <=> Benzo[a]pyrene-11,12-epoxide (rxn16072, EC 1.14.-.-)